Organism: Homo sapiens

Regulation collected from pathway and interaction resources:
Binding partners, no direction known: EP300 [SPIKE; PMID 10075648]

Intercellular roles and location: intracellular

Target: NFYA+NFYB+NFYC
Identifier: complex of P23511_P25208_Q13952